SAE3 (SGD:S000001957)
GO-CAM causal activity model. Organism: Saccharomyces cerevisiae S288C.

Annotated activities:
- SAE3 has enzyme regulator activity [direct assay: PMID 39275989]
- SAE3 acts in meiotic DNA recombinase assembly [mutant phenotype: PMID 15579681]
- SAE3 acts in reciprocal meiotic recombination [mutant phenotype: PMID 9215889]
Other statements:
- SAE3 (located in condensed nuclear chromosome) [direct assay: PMID 15620352]